Prednisone ADME

Organism: Homo sapiens
Source: Reactome R-HSA-9757110

Parent pathway: Drug ADME

Prednisone (PREDN) is a prodrug of prednisolone (PREDL), and is rapidly absorbed. To achieve high uptake of the near water-insoluble molecule the highest dose 50 mg has to be dissolved in 250 ml water. Its conversion to the highly active prednisolone (PREDL) in liver cells is reversible but represents the favored reaction direction (Pickup, 1979).
Prednisone and prednisolone are considered to be fully therapeutically equivalent. The theoretical advantage of avoiding high GI concentrations of prednisone by administering prednisolone directly has never been shown to be clinically relevant (Vogt et al, 2007).
Only 2–5% of a given dose of prednisone is excreted unchanged in urine. After hydrogenation to prednisolone at least 20 metabolites and their conjugates are formed and excreted. The main metabolites both after systemic and topical use are 20alpha- and 20beta-dihydro-prednisone, as well as 20alpha- and 20beta-dihydro-prednisolone (20AH-PREDN, 20BH-PREDN, 20AH-PREDL, 20BH-PREDL), in addition to the 6beta-hydroxy compounds 6B-OH-PREDN and 6B-OH-PREDL (Matabosch et al, 2015; Mazzarino et al, 2019).
Hydrogenation of PREDN and dehydrogenation of PREDL are complementary reactions that are dominant in different cell types. While liver and fat cells convert PREDN to PREDL, colon and kidney cells partly convert PREDL back to PREDN (Jamieson et al, 1995; Ricketts et al, 1998; Diederichs et al, 2002). We have depicted this equilibrium by showing example reactions in hepatocytes and kidney cells in the diagram.
References, PMID: 25800201, 9543163, 31701669, 17387693, 12466373, 378499, 7588203

Steps in order, forming a cycle whose starting point here is arbitrary:

Step 1: HSD11B2 dehydrogenates PREDL to PREDN
Prednisolone (PREDL) is dehydrogenated to prednisone (PREDN) by HSD11B2 (Diederich et al, 2002). The conversion of 11β-hydroxysteroids to 11-oxosteroids and vice versa is catalyzed by the enzymes 11β-hydroxysteroid dehydrogenase 1 and 2 (HSD11B1, HSD11B2). Although the activity of both enzymes is bidirectional in vitro, in vivo HSD11B1 acts as 11-oxosteroid reductase and HSD11B2 acts as 11β-hydroxysteroid dehydrogenase (Jamieson et al, 1995). HSD11B1 is ubiquitously expressed, with maximum activity in the liver, while HSD11B2 is mainly active in placenta, colon, and kidney cells (Ricketts et al, 1998).
prednisolone + NADP+ → NADPH + prednisone + H+
Takes place in: cytosol
Catalyst: HSD11B2 dimer [endoplasmic reticulum membrane], 11-beta-hydroxysteroid dehydrogenase (NADP+) activity (EC 1.1.1.146)
Where:
  prednisolone = prednisolone [Guide to Pharmacology:2866]
  prednisone = prednisone [Guide to Pharmacology:7096]
  HSD11B2 dimer = complex of 2 HSD11B2
References, PMID: 9543163, 12466373, 7588203
Followed by: step 2

Step 2: ABCB1 transports PREDN,PREDL out of kidney cells
ABCB1 (also known as MDR1, P-glycoprotein, or PGP) is the best characterized xenobiotic transporter of the ABC transporter family (Gottesman and Pastan 1988). The presence of 11-, 17-, and 21-hydroxyl groups appears to be a critical determinant for transport efficiency of steroids by ABCB1. Prednisone (PREDN) contains the 17-, and prednisolone (PREDL) both the 17- and 21-hydroxy group, and both molecules are effectively exported out of cells expressing ABCB1 with reduced intracellular accumulation and toxicity (Yates et al, 2003).
H2O [cytosol] + ATP [cytosol] + PREDN,PREDL (kidney cell) [cytosol] → ADP [cytosol] + PREDN,PREDL [extracellular region] + Pi [cytosol]
Catalyst: ABCB1 [plasma membrane], ATPase-coupled transmembrane transporter activity (EC 7.2.2)
Where:
  PREDN,PREDL (kidney cell) = any of prednisone, prednisolone
  PREDN,PREDL = any of prednisolone, PREDL
  PREDL = prednisolone [Guide to Pharmacology:2866]
References, PMID: 14661924, 2898143, 12379510
Followed by: step 3, step 6

Step 3: PREDN,PREDL diffuse into hepatic cells
As highly hydrophobic compounds prednisone (PREDN) and prednisolone (PREDL) move along their concentration gradients into cells by simple diffusion, passing through membrane bilayers (Plagemann and Erbe, 1976).
PREDN,PREDL [extracellular region] → PREDN,PREDL (hepatocyte) [cytosol]
Where:
  PREDN,PREDL (hepatocyte) = any of prednisone, prednisolone
References, PMID: 182169
Followed by: step 4, step 5, step 13, step 14

Step 4: HSD11B1 hydrogenates PREDN to PREDL in hepatic cell
Prednisone (PREDN) is hydrogenated to prednisolone (PREDL) by HSD11B1. The conversion of 11β-hydroxysteroids to 11-oxosteroids and vice versa is catalyzed by the enzymes 11β-hydroxysteroid dehydrogenase 1 and 2 (HSD11B1, HSD11B2). Although the activity of both enzymes is bidirectional in vitro, in vivo HSD11B1 acts as 11-oxosteroid reductase and HSD11B2 acts as 11β-hydroxysteroid dehydrogenase (Jamieson et al, 1995). HSD11B1 is ubiquitously expressed, with maximum activity in the liver, while HSD11B2 is mainly active in placenta, colon, and kidney cells (Ricketts et al, 1998).
NADPH + prednisone + H+ → prednisolone + NADP+
Takes place in: cytosol
Catalyst: HSD11B1 dimer [endoplasmic reticulum membrane], 11-beta-hydroxysteroid dehydrogenase (NADP+) activity (EC 1.1.1.146)
Where:
  HSD11B1 dimer = complex of 2 HSD11B1
References, PMID: 9543163, 12466373, 17200165, 7588203
Followed by: step 5

Step 5: ABCB1 transports PREDN,PREDL out of hepatic cells
The ABCB1 (also known as MDR1, P-glycoprotein, or PGP) is the best characterized xenobiotic transporter of the ABC transporter family (Gottesman and Pastan 1988). The presence of 11-, 17-, and 21-hydroxyl groups appears to be a critical determinant for transport efficiency of steroids by ABCB1. Prednisone (PREDN) contains the 17-, and prednisolone (PREDL) both the 17- and 21-hydroxy group, and both molecules are effectively exported out of cells expressing ABCB1 with reduced intracellular accumulation and toxicity (Yates et al, 2003).
H2O [cytosol] + PREDN,PREDL (hepatocyte) [cytosol] + ATP [cytosol] → ADP [cytosol] + PREDN,PREDL [extracellular region] + Pi [cytosol]
Catalyst: ABCB1 [plasma membrane], ATPase-coupled transmembrane transporter activity (EC 7.2.2)
References, PMID: 14661924, 2898143, 12379510
Followed by: step 8, step 6

Step 6: PREDN,PREDL diffuse into GI cells
As highly hydrophobic compounds prednisone and prednisolone move along their concentration gradients into cells by simple diffusion, passing through membrane bilayers (Plagemann and Erbe, 1976).
PREDN,PREDL [extracellular region] → PREDN,PREDL [cytosol]
References, PMID: 182169
Followed by: step 7

Step 7: ABCB1 transports xenobiotics out of the cell
The ATP-dependent translocase ABCB1 (also known as Multidrug resistance protein 1, or MDR1, P-glycoprotein, or PGP) is the best characterized xenobiotic transporter of the ABC transporter family (Shen et al. 1986, Gottesman and Pastan 1988). The ABCB1 gene maps to the chromosomal band 7q21, which is frequently gained or amplified in cancer (Genovese et al. 2017). ABCB1 is expressed in enterocytes and is highly abundant at the apical
(luminal) membrane, thereby limiting the intestinal uptake of many drugs (reviewed in Estudante et al., 2013). Transcription of ABCB1 is negatively regulated by TP53 (p53) and positively regulated by CEBPB (C/EBPbeta), JUN (AP-1), NFYB (NF-Y) and YBX1 (YB-1) (Chen and Sikic 2012). ABCB1 is a 12-pass transmembrane protein with two ATP-binding domains (Chen et al. 1986, Gottesman et al. 2002). The question of how many molecules of ATP are hydrolyzed for the full conformational change cycle and export of xenobiotic substrates out of the cell is not settled. The best biochemical evidence is for one molecule of ATP (Shapiro and Ling, 1998; with a review of methods). Structural studies point to the binding of two molecules but do not allow statements about ATP hydrolysis stoichiometry (reviewed in Jones and George, 2020).
Many anti-cancer drugs and anti-inflammatory drugs, as well as some antibiotics, are exported from the cell by ABCB1 (reviewed by Ambudkar et al. 1999, Gottesman et al. 2002; International Transporter Consortium et al, 2010).
Anti-cancer drugs that are substrates of ABCB1 include:
actinomycin D (Horio et al. 1989, Ambudkar et al. 1992, Hill et al. 2013);
bisantrene (Zhang et al. 1994, Aksentijevich et al. 1996);
daunorubicin (Horio et al. 1989, Ambudkar et al. 1992);
docetaxel (Shirakawa et al. 1999);
doxorubicin (Ueda et al. 1987, Ambudkar et al. 1992);
etoposide (Pastan et al. 1988, Lincke et al. 1990, Klamt et al. 2008);
imatinib (Dai et al. 2003);
irinotecan (Paule et al. 2010, Tagen et al. 2010);
melphalan (Kühne et al. 2009);
paclitaxel (Jang et al. 2001);
temozolomide (Munoz et al. 2015);
teniposide (Boiocchi et al. 1992);
vinblastine (Ueda et al. 1987, Ambudkar et al. 1992);
vincristine (Horio et al. 1989).
Anti-inflammatory drugs that are substrates of ABCB1 include:
budenoside (Dilger et al. 2004);
colchicine (Ueda et al. 1987);
dexamethasone (Gruol et al. 1999, Yates et al. 2003);
methylprednisolone (Yates et al. 2003, Cuppen et al. 2017);
prednisolone (PREDL) (Karssen et al. 2002, Yates et al. 2003);
prednisone (PREDN) (Dilger et al. 2004).
The presence of 11-, 17-, and 21-hydroxyl groups appears to be a critical determinant for transport efficiency of steroids by the efflux pump ABCB1 (MDR1). Prednisone contains the 17-, and prednisolone both the 17- and 21-hydroxy groups, and both molecules are effectively exported out of cells expressing ABCB1, with reduced intracellular accumulation and toxicity (Yates et al, 2003).
Antibiotics that are substrates of ABCB1 include:
gramicidin D (Lincke et al. 1990, Mechetner and Roninson 1992);
azithromycin (Munić et al. 2010);
erythromycin (Dey et al. 2004, Munić et al. 2010).
xenobiotics (ABCB1) [cytosol] + H2O [cytosol] + ATP [cytosol] → ADP [cytosol] + Pi [cytosol] + xenobiotics (ABCB1) [extracellular region]
Catalyst: ABCB1 [plasma membrane], ATPase-coupled transmembrane transporter activity (EC 7.2.2)
Inhibitors (-): ABCB1:ABCB1 inhibitors [plasma membrane] (active unit: ABCB1 inhibitors)
Where:
  xenobiotics (ABCB1) = any of actinomycin D, azithromycin, bisantrene, budesonide, colchicine, daunorubicin, DEXA, docetaxel, doxorubicin, erythromycin, etoposide, gramicidin D, imatinib, irinotecan, melphalan, methylprednisolone, paclitaxel, PREDL, prednisone, ramipril, ramiprilat, temozolomide, teniposide, vinblastine, vincristine
  actinomycin D = Dactinomycin [PubChem Compound:457193]
  azithromycin = azithromycin [Guide to Pharmacology:6510]
  bisantrene = bisantrene [PubChem Compound:5351322]
  budesonide = budesonide [Guide to Pharmacology:7434]
  colchicine = colchicine [Guide to Pharmacology:2367]
  daunorubicin = daunorubicin [Guide to Pharmacology:7063]
  DEXA = dexamethasone [Guide to Pharmacology:2768]
  docetaxel = docetaxel [Guide to Pharmacology:6809]
  doxorubicin = doxorubicin [Guide to Pharmacology:7069]
  erythromycin = erythromycin [Guide to Pharmacology:1456]
  etoposide = etoposide [Guide to Pharmacology:6815]
  gramicidin D = gramicidin D [PubChem Compound:45267103]
  imatinib = imatinib [Guide to Pharmacology:5687]
  irinotecan = irinotecan [Guide to Pharmacology:6823]
  melphalan = melphalan [Guide to Pharmacology:7620]
  methylprednisolone = methylprednisolone [Guide to Pharmacology:7088]
  paclitaxel = paclitaxel [Guide to Pharmacology:2770]
  ramipril = ramipril [Guide to Pharmacology:6339]
  ramiprilat = ramiprilat [Guide to Pharmacology:6344]
  temozolomide = temozolomide [Guide to Pharmacology:7301]
  teniposide = teniposide [Guide to Pharmacology:6843]
  vinblastine = vinblastine [Guide to Pharmacology:6851]
  vincristine = vincristine [Guide to Pharmacology:6785]
  ABCB1:ABCB1 inhibitors = complex of ABCB1, ABCB1 inhibitors
  ABCB1 inhibitors = any of verapamil, cyclosporin A, quinine, PSC833, VX-710, XR9576, elacridar, LY335979, CBT-1, laniquidar
  verapamil = verapamil [Guide to Pharmacology:2406]
  cyclosporin A = cyclosporin A [Guide to Pharmacology:1024]
  quinine = quinine [Guide to Pharmacology:2510]
  PSC833 = valspodar [Guide to Pharmacology:11745]
  VX-710 = biricodar [Guide to Pharmacology:11741]
  XR9576 = tariquidar [PubChem Compound:148201]
  elacridar = elacridar [PubChem Compound:119373]
  LY335979 = zosuquidar [PubChem Compound:3036703]
  CBT-1 = tetrandrine [PubChem Compound:73078]
  laniquidar = laniquidar [PubChem Compound:6450806]
References, PMID: 28289287, 2898143, 12604685, 20621639, 1356264, 26208431, 11504826, 1352877, 15472518, 9652413, 27190212, 10716986, 23063411, 29018094, 10331089, 2876781, 15175422, 3457471, 9816258, 18282684, 2570070, 29145976, 7865904, 10665657, 10484077, 2900833, 20583968, 20190787, 19447222, 14661924, 28132103, 11902585, 12379510, 3472246, 32981041, 23041352, 1968359, 1359686, 19862647, 25760620, 22344233
Followed by: step 17, step 18, step 11, step 8, step 3, step 9

Step 8: PREDN,PREDL diffuse into kidney cells
As highly hydrophobic compounds prednisone (PREDN) and prednisolone (PREDL) move along their concentration gradients into kidney cells by simple diffusion, passing through membrane bilayers (Plagemann and Erbe, 1976).
PREDN,PREDL [extracellular region] → PREDN,PREDL (kidney cell) [cytosol]
References, PMID: 182169
Followed by: step 2, step 1

Step 9: ALB binds PREDN
Distribution and free concentration of various drugs can be significantly altered as a result of their binding to serum albumin (ALB). ALB binds prednisone (PREDN) in a linear fashion. The binding is weak but, due to albumin availability, ALB bound PREDN represents a significant part of plasma protein bound PREDN at any point in time. Around 5% of total cortisol is known to be present in unbound form in plasma, and it is likely the number for PREDN is similar (Lewis et al, 2005). Prednisone and prednisolone do not displace each other at the albumin binding site (Boudinot and Jusko, 1984; Ferry and Wagner, 1987).
ALB + prednisolone → PREDN:ALB
Takes place in: extracellular region
Where:
  PREDN:ALB = complex of ALB, prednisolone
References, PMID: 3593903, 15904907, 6492791
Followed by: step 10

Step 10: PREDN:ALB dissociates
Binding of prednisone (PREDN) to albumin (ALB) is high-capacity but weak affinity. This means the PREDN:ALB complex is on average short-lived and soon dissociates (Pugeat et al, 1981; Boudinot and Jusko, 1984).
PREDN:ALB → ALB + prednisolone
Takes place in: extracellular region
References, PMID: 7195405, 6492791
Followed by: step 11

Step 11: ALB binds PREDL
Distribution and free concentration of various drugs can be significantly altered as a result of their binding to serum albumin (ALB). ALB binds prednisolone (PREDL) weakly, but with an affinity 300 times greater than that of cortisol (Rocci et al, 1982). Due to ALB availability, ALB bound PREDL represents a significant part of plasma protein bound PREDL at any point in time. Prednisone (PREDN) and PREDL do not displace each other at the albumin binding site (Boudinot and Jusko, 1984; Ferry and Wagner, 1987).
ALB + PREDL → PREDL:ALB
Takes place in: extracellular region
Where:
  PREDL:ALB = complex of ALB, PREDL
References, PMID: 7073761, 3593903, 6492791, 7400951
Followed by: step 12

Step 12: PREDL:ALB dissociates
Binding of prednisolone (PREDL) to albumin (ALB) is high-capacity but weak affinity. This means the PREDL:ALB complex is on average short-lived and soon dissociates (Pugeat et al, 1981; Boudinot and Jusko, 1984).
PREDL:ALB → ALB + PREDL
Takes place in: extracellular region
References, PMID: 7195405, 6492791
Followed by: step 9

Step 13: AKR1C1 hydrogenates PREDN,PREDL
Phase I metabolic reactions of prednisone (PREDN) and prednisolone (PREDL) include oxidation of the hydroxyl group in C11, reduction of ketone in C20, hydroxylation in C6, or a combination of some of them. Probably one or more of the AKR1C family enzymes reduce PREDN, PREDL to their 20alpha- and beta forms which are detected in urine. The enzymatic mechanism has not been exhaustively explored (Mazzarino et al, 2019; Penning et al, 2019).
NADPH + PREDN,PREDL (hepatocyte) + H+ → 20H-PREDN,PREDL + NADP+
Takes place in: cytosol
Catalyst: AKR1C1, steroid dehydrogenase activity, acting on the CH-OH group of donors, NAD or NADP as acceptor (EC 1.1.1)
Where:
  20H-PREDN,PREDL = any of 20αH-PREDN, 20βH-PREDN, 20αH-PREDL, 20βH-PREDL
  20αH-PREDN = 20alpha-dihydroprednisone
  20βH-PREDN = 20beta-dihydroprednisone
  20αH-PREDL = 20alpha-dihydroprednisolone
  20βH-PREDL = 20beta-dihydroprednisolone
References, PMID: 30137266, 31701669
Followed by: step 15

Step 14: CYP3A4 oxidizes PREDN,PREDL
Prednisolone (PREDL) strongly induces the expression of cytochrome P450 3A4 (CYP3A4) in hepatic cells (Sumida et al, 2000; Usui et al, 2002). Co-application of the CYP3A4 inhibitor ketoconazole with predisolone decreased urinary output of the metabolite 6beta-hydroxyprednisolone (6βOH-PREDL) significantly (Zürcher et al, 1989). As CYP3A4 also hydroxylates cortisol to the 6betaOH-product (Peng et al, 2011) it is probable that CYP3A4 oxidizes PREDN to 6βOH-PREDN, and PREDL to 6βOH-PREDL.
O2 + PREDN,PREDL (hepatocyte) → 6βOH-PREDN,PREDL + H2O + H+
Takes place in: cytosol
Catalyst: CYP3A4 [endoplasmic reticulum membrane], steroid hydroxylase activity
Where:
  6βOH-PREDN,PREDL = any of 6βOH-PREDN, 6βOH-PREDL
  6βOH-PREDN = 6beta-hydroxyprednisone
  6βOH-PREDL = 6beta-hydroxyprednisolone
References, PMID: 12673034, 10729196, 10673364, 2639662, 21490593
Followed by: step 15

Step 15: UGT2B7,2B17,1A3 glucuronidates PRED metabolites
UDP-glucuronosyltransferase 2B7 (UGT2B7) was found in vitro to be the main enzyme glucuronidating prednisone (PREDN) with UGT2B17 and UGT1A3 having weak activity (Innocenti et al, 2005). It is probable that these glucuronosyltransferases are responsible for glucuronidation of other PREDN metabolites that show up in urinary output (Matabosch et al, 2015; Mazzarino et al, 2019).
UDP-GlcA + PRED metabolites → H+ + glucuronidated PRED metabolite + UDP
Takes place in: cytosol
Catalyst: UGT2B7,2B17,1A3 [endoplasmic reticulum membrane], glucuronosyltransferase activity (EC 2.4.1.17)
Where:
  UDP-GlcA = UDP-alpha-D-glucuronate(3-)
  PRED metabolites = any of prednisone, prednisolone, 6βOH-PREDN, 6βOH-PREDL, 20αH-PREDN, 20αH-PREDL, 20βH-PREDN, 20βH-PREDL
  UGT2B7,2B17,1A3 = any of UGT2B7, UGT2B17, UGT1A3
References, PMID: 25800201, 31701669
Followed by: step 16

Step 16: Unknown efflux pump transports glucuronidated PRED metabolite
Since glucuronide conjugates are hydrophilic, efflux transporters mediate their excretion from tissues. It is not known which transporter is responsible for hepatic efflux of glucuronidated prednisone (PREDN) metabolites. The possible candidates are ABCC2 and ABCC3 which also export steroid hormone glucuronides from liver cells (Järvinen et al, 2018; Järvinen et al, 2019).
glucuronidated PRED metabolite [cytosol] → glucuronidated PRED metabolite [extracellular region]
References, PMID: 31704245, 29175180

Step 17: SERPINA6 binds PREDL
Prednisolone (PREDL) reversibly binds to transcortin (corticosteroid-binding globulin, CBG, SERPINA6) (Pugeat et al, 1981). The affinity of prednisolone (PREDL) to SERPINA6 is higher than that of PREDN, and PREDN is displaced by PREDL in concentrations above 5:1 excess of PREDL (Ferry and Wagner, 1987; Boudinot and Jusko, 1984). The binding sites for PREDN and PREDL are different (Legler and Benet, 1986). With therapeutic PREDN doses, PREDL plasma concentrations exceed those of PREDN by four to tenfold (Rose et al, 1981).
The capacity of SERPINA6 to bind PREDN and PREDL is limited, with albumin (ALB) weakly binding the excess. Steroids bound to SERPINA6 are released when local conditions, like the proteolytic milieu of inflamed tissue, change the allosteric configuration of SERPINA6 (Zhou et al, 2008, reviewed by Henley et al, 2016).
SERPINA6 + PREDL → PREDL:SERPINA6
Takes place in: extracellular region
Where:
  PREDL:SERPINA6 = complex of SERPINA6, PREDL
References, PMID: 7195405, 27411675, 7310640, 3709632, 3593903, 6492791, 18513745, 7400951

Step 18: SERPINA6 binds PREDN
Prednisone (PREDN) reversibly binds to transcortin (corticosteroid-binding globulin, CBG, SERPINA6) (Pugeat et al, 1981). The affinity of prednisolone (PREDL) to SERPINA6 is higher than that of PREDN, and PREDN is displaced by PREDL in concentrations above 5:1 excess of PREDL (Ferry and Wagner, 1987; Boudinot and Jusko, 1984). The binding sites for PREDN and PREDL are different (Legler and Benet, 1986). With therapeutic PREDN doses, PREDL plasma concentrations exceed those of PREDN by four to tenfold (Rose et al, 1981).
The capacity of SERPINA6 to bind PREDN and PREDL is limited, with albumin (ALB) weakly binding the excess. Steroids bound to SERPINA6 are released when local conditions, like the proteolytic milieu of inflamed tissue, change the allosteric configuration of SERPINA6 (Zhou et al, 2008; reviewed by Henley et al, 2016).
SERPINA6 + prednisolone → PREDN:SERPINA6
Takes place in: extracellular region
Where:
  PREDN:SERPINA6 = complex of SERPINA6, prednisolone
References, PMID: 7195405, 27411675, 7310640, 3709632, 3593903, 6492791, 18513745

Participating genes (10): ABCB1, AKR1C1, ALB, CYP3A4, HSD11B1, HSD11B2, SERPINA6, UGT1A3, UGT2B17, UGT2B7